Possible Homo sapiens genes, matched automatically to the figure's text: STAM, IRF9, BAD, GRAP

Caption: The hub proteins engaged in the JAK–STAT signaling pathway after the beryllium sulfate treatment in 16HBE cells. The red indicated the hub proteins.
Paper: Circular RNA expression profiles in human bronchial epithelial cells treated with beryllium sulfate. Yan-ping Liu, et al. Toxicol Res (Camb). 2021 Oct;10(5):1013-1021. PMC8557683, F6
Pathway figure: Circular RNA expression profiles in human bronchial epithelial cells treated with beryllium sulfate
